Organism: Neorhizobium galegae (Rhizobium galegae)

Sub-pathway: AMP from adenine
Step 1 of 1: Adenine phosphoribosyltransferase, gene apt, UniProt Q9RQF8, EC 2.4.2.7
  AMP + diphosphate = 5-phospho-alpha-D-ribose 1-diphosphate + adenine [RHEA:16609]
  Location: Cytoplasm
  Evidence for the pathway: by sequence model

Pathway: AMP biosynthesis via salvage pathway (purine metabolism) in Neorhizobium galegae (Rhizobium galegae).
